C1y-C5x:*-*:C1x+C8y+O1a-C1x+C8y+O5x
KEGG reaction class RC00234 (atom-type changes at the reaction centre, the different atoms and the matched atoms)

[Substrate-product pairs]
- Naringenin / Apiforol
- Indanone / Indan-1-ol
- Coformycin / 8-Oxocoformycin
- (2S)-Flavanone / (2S)-Flavan-4-ol
- (+/-)-5-[(tert-Butylamino)-2'-hydroxypropoxy]-1,2,3,4-tetrahydro-1-naphthol / (+/-)-5-[(tert-Butylamino)-2'-hydroxypropoxy]-3,4-dihydro-1(2H)-naphthalenone
- Eriodictyol / Luteoforol
- Oxcarbazepine / 10-Hydroxycarbazepine
- Auraviketone / Auramycinone
- Aklaviketone / Aklavinone
- Nogalaviketone / Nogalavinone

[Reactions]
- Indan-1-ol + NAD+ <=> Indanone + NADH + H+ (R03582)
- Indan-1-ol + NADP+ <=> Indanone + NADPH + H+ (R03583)
- Coformycin + NADP+ <=> 8-Oxocoformycin + NADPH + H+ (R03667)
- (2S)-Flavan-4-ol + NADP+ <=> (2S)-Flavanone + NADPH + H+ (R03827)
- (+/-)-5-[(tert-Butylamino)-2'-hydroxypropoxy]-1,2,3,4-tetrahydro-1-naphthol + NADP+ <=> (+/-)-5-[(tert-Butylamino)-2'-hydroxypropoxy]-3,4-dihydro-1(2H)-naphthalenone + NADPH + H+ (R04623)
- Luteoforol + NADP+ <=> Eriodictyol + NADPH + H+ (R04901)
- Naringenin + NADPH + H+ <=> Apiforol + NADP+ (R06610)
- Auraviketone + NADPH + H+ <=> Auramycinone + NADP+ (R06677)
- Aklaviketone + NADPH + H+ <=> Aklavinone + NADP+ (R06682)
- Oxcarbazepine <=> 10-Hydroxycarbazepine (R08321)
- Nogalaviketone + NADPH + H+ <=> Nogalavinone + NADP+ (R09329)

[Pathways]
- Flavonoid biosynthesis (rn00941)
- Drug metabolism - cytochrome P450 (rn00982)
- Biosynthesis of type II polyketide products (rn01057)
- Metabolic pathways (rn01100)
- Biosynthesis of secondary metabolites (rn01110)

[Orthologs]
- bifunctional dihydroflavonol 4-reductase/flavanone 4-reductase [EC:1.1.1.219 1.1.1.234] (K13082)
- nogalaviketone/aklaviketone reductase [EC:1.1.1.- 1.1.1.362] (K15944)
